Pathway figure: TWEAK signaling pathway: illustration of the TWEAK signaling pathway as visualized in NetSlim web page
Paper: A Bioinformatics Resource for TWEAK-Fn14 Signaling Pathway. Mitali Bhattacharjee, et al. J Signal Transduct. 2012;2012:376470. PMC3357548, F3
Text mining of the figure suggests these Homo sapiens genes: TNF, TNFSF12, HT, FADD, AKT2, GAK, CHUK, CAST, CINN, RELA, JUN, RELB, CCL2
Text mining of the figure suggests these Mus musculus genes: Tnf, Tnfsf12, Ht, Fadd, Akt2, cy, Gak, Chuk, Cast, Rela, Jun, Relb, Ccl2

Caption: TWEAK signaling pathway: illustration of the TWEAK signaling pathway as visualized in NetSlim web page. Each molecule is linked to its corresponding page in NetPath. Each reaction is linked to its respective PubMed citation. Dashed arrows represent the downstream reactions leading to the corresponding events while the solid arrows indicate the direct association between the indicated molecules. Gene symbol(s) has been used to denote proteins in the pathway map (refer to Synonymous for common names).
